Blood Glucose (part 3 of 3)
Mus musculus, Comparative Toxicogenomics Database, MeSH D001786

- [[Phytol co-treated with Benzo(a)pyrene] affects glucose homeostasis] which results in decreased abundance of Blood Glucose, in Serum (PMID 30520250)
- [Polyphenols results in decreased glucose homeostasis] which results in decreased abundance of Blood Glucose, in Serum (PMID 30077407)
- PPARA gene mutant form inhibits the reaction [[Diethylhexyl Phthalate results in decreased glucose homeostasis] which results in decreased abundance of Blood Glucose], in Serum (PMID 30660623)
- Resveratrol inhibits the reaction [[Dietary Fats results in decreased glucose homeostasis] which results in increased abundance of Blood Glucose], in Serum (PMID 30745416)
- [sodium arsenite results in decreased glucose homeostasis] which results in increased abundance of Blood Glucose, in Serum (PMID 26876454)
- [sodium arsenite results in increased glucose homeostasis] which results in decreased abundance of Blood Glucose, in Blood (PMID 25610880)
- [[Streptozocin co-treated with Dietary Fats] results in decreased glucose homeostasis] which results in increased abundance of Blood Glucose, in Blood (PMID 29526571)
- Streptozocin promotes the reaction [[Dietary Fats results in decreased glucose homeostasis] which results in increased abundance of Blood Glucose], in Blood (PMID 29382564)
- [Streptozocin results in decreased glucose homeostasis] which results in increased abundance of Blood Glucose, in Serum (PMID 27542954)
- [Tetrachlorodibenzodioxin results in decreased glucose homeostasis] which results in decreased abundance of Blood Glucose, in Blood (PMID 28213091)
- tin mesoporphyrin promotes the reaction [manganese(III)-tetrakis(4-benzoic acid)porphyrin inhibits the reaction [[Dietary Fats results in decreased glucose homeostasis] which results in increased abundance of Blood Glucose]], in Blood (PMID 26397111)
- [tributyltin results in decreased glucose homeostasis] which results in increased abundance of Blood Glucose, in Insulin-Secreting Cells, Cell Line (PMID 28180948)
- [tributyltin results in decreased glucose homeostasis] which results in increased abundance of Blood Glucose, in Serum (PMID 31306684)
- [[triptolide co-treated with Lipopolysaccharides] results in decreased glucose homeostasis] which results in decreased abundance of Blood Glucose, in Serum (PMID 30633930)
- triptolide promotes the reaction [[Lipopolysaccharides results in decreased glucose homeostasis] which results in decreased abundance of Blood Glucose], in Serum (PMID 30633930)
- [triptolide results in decreased glucose homeostasis] which results in decreased abundance of Blood Glucose, in Serum (PMID 30633930)
- andrographolide inhibits the reaction [[[Tobacco Smoke Pollution results in increased abundance of Particulate Matter] which affects glucose metabolic process] which results in increased abundance of Blood Glucose], in Serum (PMID 37987454)
- [Arsenic affects glucose metabolic process] which results in increased abundance of Blood Glucose, in Serum (PMID 39098089)
- bisphenol A promotes the reaction [[Dehydroepiandrosterone affects glucose metabolic process] which affects the abundance of Blood Glucose], in Serum (PMID 38200540)
- [Dehydroepiandrosterone affects glucose metabolic process] which affects the abundance of Blood Glucose, in Serum (PMID 38200540)
- [imeglimin affects glucose metabolic process] which results in decreased abundance of Blood Glucose, in Blood (PMID 35918386)
- [[Tobacco Smoke Pollution results in increased abundance of Particulate Matter] which affects glucose metabolic process] which results in increased abundance of Blood Glucose, in Serum (PMID 37987454)
- [Blood Glucose deficiency co-treated with Oxygen deficiency] affects glutathione metabolic process, in Liver (PMID 28477916)
- [[Blood Glucose deficiency co-treated with Oxygen deficiency] affects glutathione metabolic process] which results in decreased abundance of Glutathione, in Liver (PMID 28477916)
- genipin inhibits the reaction [[Blood Glucose deficiency co-treated with Oxygen deficiency] affects glutathione metabolic process], in Liver (PMID 28477916)
- genipin inhibits the reaction [[[Blood Glucose deficiency co-treated with Oxygen deficiency] affects glutathione metabolic process] which results in decreased abundance of Glutathione], in Liver (PMID 28477916)
- N-(oxo-5,6-dihydrophenanthridin-2-yl)-N,N-dimethylacetamide hydrochloride inhibits the reaction [[Oxygen deficiency co-treated with Blood Glucose deficiency] results in decreased intestinal epithelial structure maintenance], in Intestinal Mucosa (PMID 12006805)
- [Oxygen deficiency co-treated with Blood Glucose deficiency] results in decreased intestinal epithelial structure maintenance, in Intestinal Mucosa (PMID 12006805)
- [Blood Glucose deficiency co-treated with Oxygen deficiency] results in increased lipid oxidation, in Liver (PMID 28477916)
- [[Blood Glucose deficiency co-treated with Oxygen deficiency] results in increased lipid oxidation] which results in increased abundance of Malondialdehyde, in Liver (PMID 28477916)
- genipin inhibits the reaction [[Blood Glucose deficiency co-treated with Oxygen deficiency] results in increased lipid oxidation], in Liver (PMID 28477916)
- genipin inhibits the reaction [[[Blood Glucose deficiency co-treated with Oxygen deficiency] results in increased lipid oxidation] which results in increased abundance of Malondialdehyde], in Liver (PMID 28477916)
- [Oxygen deficiency co-treated with Blood Glucose deficiency] results in decreased maintenance of blood-brain barrier, in Blood-Brain Barrier (PMID 31816286)
- zafirlukast inhibits the reaction [[Oxygen deficiency co-treated with Blood Glucose deficiency] results in decreased maintenance of blood-brain barrier], in Blood-Brain Barrier (PMID 31816286)
- [Blood Glucose deficiency co-treated with Oxygen deficiency] results in decreased mitochondrial genome maintenance, in Liver (PMID 28477916)
- genipin inhibits the reaction [[Blood Glucose deficiency co-treated with Oxygen deficiency] results in decreased mitochondrial genome maintenance], in Liver (PMID 28477916)
- Octreotide inhibits the reaction [[[Oxygen deficiency co-treated with Blood Glucose deficiency] co-treated with [Oxygen co-treated with Blood Glucose]] results in increased negative regulation of autophagy], in Liver (PMID 35307376)
- [[Oxygen deficiency co-treated with Blood Glucose deficiency] co-treated with [Oxygen co-treated with Blood Glucose]] results in increased negative regulation of autophagy, in Liver (PMID 35307376)
- SNHG12 mRNA promotes the reaction [Octreotide inhibits the reaction [[[Oxygen deficiency co-treated with Blood Glucose deficiency] co-treated with [Oxygen co-treated with Blood Glucose]] results in increased negative regulation of autophagy]], in Liver (PMID 35307376)
- [F2 protein results in increased negative regulation of blood circulation] which results in decreased abundance of Blood Glucose, in Cerebral Cortex (PMID 29651748)
- N-(oxo-5,6-dihydrophenanthridin-2-yl)-N,N-dimethylacetamide hydrochloride inhibits the reaction [[Oxygen deficiency co-treated with Blood Glucose deficiency] results in increased negative regulation of cellular metabolic process], in Spinal Cord, Mitochondria (PMID 19640911)
- N-(oxo-5,6-dihydrophenanthridin-2-yl)-N,N-dimethylacetamide hydrochloride inhibits the reaction [[Oxygen deficiency co-treated with Blood Glucose deficiency] results in increased negative regulation of cellular metabolic process], in Hindlimb, Muscle, Skeletal, Mitochondria (PMID 16872633)
- [Oxygen deficiency co-treated with Blood Glucose deficiency] results in increased negative regulation of cellular metabolic process, in Spinal Cord, Mitochondria (PMID 19640911)
- [Oxygen deficiency co-treated with Blood Glucose deficiency] results in increased negative regulation of cellular metabolic process, in Hindlimb, Muscle, Skeletal, Mitochondria (PMID 16872633)
- LINC01588 mRNA inhibits the reaction [[Oxygen deficiency co-treated with Blood Glucose deficiency] results in increased negative regulation of heart rate], in Heart (PMID 35258167)
- [Oxygen deficiency co-treated with Blood Glucose deficiency] results in increased negative regulation of heart rate, in Heart (PMID 35258167)
- [Oxygen deficiency co-treated with Blood Glucose deficiency] results in increased positive regulation of apoptotic DNA fragmentation, in Hippocampus (PMID 16806698)
- Quercetin inhibits the reaction [[Oxygen deficiency co-treated with Blood Glucose deficiency] results in increased positive regulation of apoptotic DNA fragmentation], in Hippocampus (PMID 16806698)
- MFF protein promotes the reaction [[Oxygen deficiency co-treated with Blood Glucose deficiency] results in increased positive regulation of apoptotic process], in Heart (PMID 23867156)
- MIR761 mRNA inhibits the reaction [[Oxygen deficiency co-treated with Blood Glucose deficiency] results in increased positive regulation of apoptotic process], in Heart (PMID 23867156)
- Octreotide inhibits the reaction [[[Oxygen deficiency co-treated with Blood Glucose deficiency] co-treated with [Oxygen co-treated with Blood Glucose]] results in increased positive regulation of apoptotic process], in Liver (PMID 35307376)
- [[Oxygen deficiency co-treated with Blood Glucose deficiency] co-treated with [Oxygen co-treated with Blood Glucose]] results in increased positive regulation of apoptotic process, in Liver (PMID 35307376)
- [Oxygen deficiency co-treated with Blood Glucose deficiency] results in increased positive regulation of apoptotic process, in Heart (PMID 23867156)
- SNHG12 mRNA promotes the reaction [Octreotide inhibits the reaction [[[Oxygen deficiency co-treated with Blood Glucose deficiency] co-treated with [Oxygen co-treated with Blood Glucose]] results in increased positive regulation of apoptotic process]], in Liver (PMID 35307376)
- [Blood Glucose deficiency co-treated with Oxygen deficiency] results in decreased positive regulation of ATP biosynthetic process, in Liver (PMID 28477916)
- genipin inhibits the reaction [[Blood Glucose deficiency co-treated with Oxygen deficiency] results in decreased positive regulation of ATP biosynthetic process], in Liver (PMID 28477916)
- epigallocatechin gallate inhibits the reaction [[Oxygen deficiency co-treated with Blood Glucose deficiency] results in increased positive regulation of autophagosome assembly], in Myocytes, Cardiac (PMID 34740634)
- [Oxygen deficiency co-treated with Blood Glucose deficiency] results in increased positive regulation of autophagosome assembly, in Myocytes, Cardiac (PMID 34740634)
- [Blood Glucose deficiency co-treated with Oxygen deficiency] results in increased positive regulation of autophagy of mitochondrion, in Liver (PMID 28477916)
- genipin inhibits the reaction [[Blood Glucose deficiency co-treated with Oxygen deficiency] results in increased positive regulation of autophagy of mitochondrion], in Liver (PMID 28477916)
- epigallocatechin gallate inhibits the reaction [[Oxygen deficiency co-treated with Blood Glucose deficiency] results in increased positive regulation of cytolysis], in Myocytes, Cardiac (PMID 34740634)
- LINC01588 mRNA inhibits the reaction [[Oxygen deficiency co-treated with Blood Glucose deficiency] results in increased positive regulation of cytolysis], in Heart (PMID 35258167)
- [Oxygen deficiency co-treated with Blood Glucose deficiency] results in increased positive regulation of cytolysis, in Myocytes, Cardiac (PMID 34740634)
- [Oxygen deficiency co-treated with Blood Glucose deficiency] results in increased positive regulation of cytolysis, in Heart (PMID 35258167)
- Berberine inhibits the reaction [[Dietary Fats results in increased positive regulation of detection of glucose] which results in increased abundance of Blood Glucose], in Blood (PMID 37511356)
- [[p-coumaric acid co-treated with procyanidin B1] results in increased positive regulation of glucose metabolic process] which results in decreased abundance of Blood Glucose, in Blood (PMID 34342938)
- [p-coumaric acid results in increased positive regulation of glucose metabolic process] which results in decreased abundance of Blood Glucose, in Blood (PMID 34342938)
- [perfluorooctanoic acid results in increased positive regulation of glucose metabolic process] which results in decreased abundance of Blood Glucose, in Blood (PMID 36115532)
- [procyanidin B1 results in increased positive regulation of glucose metabolic process] which results in decreased abundance of Blood Glucose, in Blood (PMID 34342938)
- MFF protein promotes the reaction [[Oxygen deficiency co-treated with Blood Glucose deficiency] results in increased positive regulation of mitochondrial fission], in Heart (PMID 23867156)
- MIR761 mRNA inhibits the reaction [[Oxygen deficiency co-treated with Blood Glucose deficiency] results in increased positive regulation of mitochondrial fission], in Heart (PMID 23867156)
- [Oxygen deficiency co-treated with Blood Glucose deficiency] results in increased positive regulation of mitochondrial fission, in Heart (PMID 23867156)
- N-(oxo-5,6-dihydrophenanthridin-2-yl)-N,N-dimethylacetamide hydrochloride inhibits the reaction [[Oxygen deficiency co-treated with Blood Glucose deficiency] results in increased positive regulation of NAD+ ADP-ribosyltransferase activity], in Anterior Horn Cells (PMID 15696051)
- [Oxygen deficiency co-treated with Blood Glucose deficiency] results in increased positive regulation of NAD+ ADP-ribosyltransferase activity, in Anterior Horn Cells (PMID 15696051)
- 1-(3,4-dihydroxyphenyl)-3-(2-methoxyphenyl)prop-2-en-1-one inhibits the reaction [[Oxygen deficiency co-treated with Blood Glucose deficiency] results in increased positive regulation of neuron apoptotic process], in Retinal Ganglion Cells (PMID 28063877)
- LY96 promotes the reaction [[Oxygen deficiency co-treated with Blood Glucose deficiency] results in increased positive regulation of neuron apoptotic process], in Retinal Ganglion Cells (PMID 28063877)
- [Oxygen deficiency co-treated with Blood Glucose deficiency] results in increased positive regulation of neuron apoptotic process, in Hippocampus (PMID 16806698)
- [Oxygen deficiency co-treated with Blood Glucose deficiency] results in increased positive regulation of neuron apoptotic process, in Retinal Ganglion Cells (PMID 28063877)
- Quercetin inhibits the reaction [[Oxygen deficiency co-treated with Blood Glucose deficiency] results in increased positive regulation of neuron apoptotic process], in Hippocampus (PMID 16806698)
- N-(oxo-5,6-dihydrophenanthridin-2-yl)-N,N-dimethylacetamide hydrochloride inhibits the reaction [[Oxygen deficiency co-treated with Blood Glucose deficiency] results in increased positive regulation of neuron death], in Anterior Horn Cells, Motor Neurons (PMID 15696051)
- [Oxygen deficiency co-treated with Blood Glucose deficiency] results in increased positive regulation of neuron death, in Anterior Horn Cells, Motor Neurons (PMID 15696051)
- PARP1 gene mutant form inhibits the reaction [[Oxygen deficiency co-treated with Blood Glucose deficiency] results in increased positive regulation of neuron death], in Anterior Horn Cells, Motor Neurons (PMID 15696051)
- [Blood Glucose deficiency co-treated with Oxygen deficiency] results in increased positive regulation of nitric oxide biosynthetic process, in Microglia, Cell Line, Transformed (PMID 29560022)
- HU 308 inhibits the reaction [[Blood Glucose deficiency co-treated with Oxygen deficiency] results in increased positive regulation of nitric oxide biosynthetic process], in Microglia, Cell Line, Transformed (PMID 29560022)
- iodopravadoline inhibits the reaction [peoniflorin inhibits the reaction [[Blood Glucose deficiency co-treated with Oxygen deficiency] results in increased positive regulation of nitric oxide biosynthetic process]], in Microglia, Cell Line, Transformed (PMID 29560022)
- iodopravadoline promotes the reaction [[Blood Glucose deficiency co-treated with Oxygen deficiency] results in increased positive regulation of nitric oxide biosynthetic process], in Microglia, Cell Line, Transformed (PMID 29560022)
- peoniflorin inhibits the reaction [[Blood Glucose deficiency co-treated with Oxygen deficiency] results in increased positive regulation of nitric oxide biosynthetic process], in Microglia, Cell Line, Transformed (PMID 29560022)
- [Blood Glucose deficiency co-treated with Oxygen deficiency] results in increased positive regulation of protein localization to nucleus, in Microglia, Cell Line, Transformed (PMID 29560022)
- [[Blood Glucose deficiency co-treated with Oxygen deficiency] results in increased positive regulation of protein localization to nucleus] which affects the localization of RELA protein, in Microglia, Cell Line, Transformed (PMID 29560022)
- HU 308 inhibits the reaction [[Blood Glucose deficiency co-treated with Oxygen deficiency] results in increased positive regulation of protein localization to nucleus], in Microglia, Cell Line, Transformed (PMID 29560022)
- HU 308 inhibits the reaction [[[Blood Glucose deficiency co-treated with Oxygen deficiency] results in increased positive regulation of protein localization to nucleus] which affects the localization of RELA protein], in Microglia, Cell Line, Transformed (PMID 29560022)
- iodopravadoline inhibits the reaction [peoniflorin inhibits the reaction [[Blood Glucose deficiency co-treated with Oxygen deficiency] results in increased positive regulation of protein localization to nucleus]], in Microglia, Cell Line, Transformed (PMID 29560022)
- iodopravadoline inhibits the reaction [peoniflorin inhibits the reaction [[[Blood Glucose deficiency co-treated with Oxygen deficiency] results in increased positive regulation of protein localization to nucleus] which affects the localization of RELA protein]], in Microglia, Cell Line, Transformed (PMID 29560022)
- iodopravadoline promotes the reaction [[Blood Glucose deficiency co-treated with Oxygen deficiency] results in increased positive regulation of protein localization to nucleus], in Microglia, Cell Line, Transformed (PMID 29560022)
- iodopravadoline promotes the reaction [[[Blood Glucose deficiency co-treated with Oxygen deficiency] results in increased positive regulation of protein localization to nucleus] which affects the localization of RELA protein], in Microglia, Cell Line, Transformed (PMID 29560022)
- peoniflorin inhibits the reaction [[Blood Glucose deficiency co-treated with Oxygen deficiency] results in increased positive regulation of protein localization to nucleus], in Microglia, Cell Line, Transformed (PMID 29560022)
- peoniflorin inhibits the reaction [[[Blood Glucose deficiency co-treated with Oxygen deficiency] results in increased positive regulation of protein localization to nucleus] which affects the localization of RELA protein], in Microglia, Cell Line, Transformed (PMID 29560022)
- [Blood Glucose deficiency co-treated with Oxygen deficiency] inhibits the reaction [Adenosine Monophosphate results in increased positive regulation of protein serine/threonine kinase activity], in Liver (PMID 28477916)
- genipin inhibits the reaction [[Blood Glucose deficiency co-treated with Oxygen deficiency] inhibits the reaction [Adenosine Monophosphate results in increased positive regulation of protein serine/threonine kinase activity]], in Liver (PMID 28477916)
- sirtinol inhibits the reaction [genipin inhibits the reaction [[Blood Glucose deficiency co-treated with Oxygen deficiency] inhibits the reaction [Adenosine Monophosphate results in increased positive regulation of protein serine/threonine kinase activity]]], in Liver (PMID 28477916)
- LINC01588 mRNA inhibits the reaction [[Oxygen deficiency co-treated with Blood Glucose deficiency] results in increased positive regulation of reactive oxygen species biosynthetic process], in Heart (PMID 35258167)
- [Oxygen deficiency co-treated with Blood Glucose deficiency] results in increased positive regulation of reactive oxygen species biosynthetic process, in Heart (PMID 35258167)
- [Oxygen deficiency co-treated with Blood Glucose deficiency] results in increased positive regulation of vasoconstriction, in Middle Cerebral Artery (PMID 29651748)
- [Blood Glucose deficiency co-treated with Oxygen deficiency] results in increased protein lipidation involved in autophagosome assembly, in Liver (PMID 28477916)
- epigallocatechin gallate inhibits the reaction [[Oxygen deficiency co-treated with Blood Glucose deficiency] results in increased protein lipidation involved in autophagosome assembly], in Heart (PMID 34740634)
- genipin inhibits the reaction [[Blood Glucose deficiency co-treated with Oxygen deficiency] results in increased protein lipidation involved in autophagosome assembly], in Liver (PMID 28477916)
- Octreotide inhibits the reaction [[[Oxygen deficiency co-treated with Blood Glucose deficiency] co-treated with [Oxygen co-treated with Blood Glucose]] results in decreased protein lipidation involved in autophagosome assembly], in Liver (PMID 35307376)
- [[Oxygen deficiency co-treated with Blood Glucose deficiency] co-treated with [Oxygen co-treated with Blood Glucose]] results in decreased protein lipidation involved in autophagosome assembly, in Liver (PMID 35307376)
- [Oxygen deficiency co-treated with Blood Glucose deficiency] results in increased protein lipidation involved in autophagosome assembly, in Heart (PMID 34740634)
- SNHG12 mRNA promotes the reaction [Octreotide inhibits the reaction [[[Oxygen deficiency co-treated with Blood Glucose deficiency] co-treated with [Oxygen co-treated with Blood Glucose]] results in decreased protein lipidation involved in autophagosome assembly]], in Liver (PMID 35307376)
- Blood Glucose results in increased protein nitrosylation, in Embryo, Mammalian, Tissues (PMID 22425406)
- [cyanoginosin LR affects regulation of carbohydrate metabolic process] which results in increased abundance of Blood Glucose, in Serum (PMID 26984711)
- Blood Glucose results in decreased response to ischemia, in Brain (PMID 31283913)
